Protein BMH2 (BMH2, UniProt P34730)

Organism: Saccharomyces cerevisiae S288C

Function:
14-3-3 protein, minor isoform; controls proteome at post-transcriptional level, binds proteins and DNA, involved in regulation of many processes including exocytosis, vesicle transport, Ras/MAPK signaling, and rapamycin-sensitive signaling; protein increases in abundance and relative distribution to the nucleus increases upon DNA replication stress; abundance relative to Bmh1p increases during sporulation. - Yeast Genome

Regulation:
Cell division control protein 42 activates (+) Protein BMH2
Protein BMH2 activates (+) Serine/threonine-protein kinase STE20